Triacylglycerol biosynthesis in Corylus americana (American hazelnut)

Class: Glycerolipid metabolism

Member: Diacylglycerol O-acyltransferase 1, gene DGAT1, UniProt A0A161IUT7, EC 2.3.1.20
  an acyl-CoA + a 1,2-diacyl-sn-glycerol = a triacyl-sn-glycerol + CoA [RHEA:10868]
  Location: Endoplasmic reticulum membrane; Multi-pass membrane protein
  Evidence for the pathway: curator inference
